# Sulesomab (USAN/INN)
KEGG drug D05944
Also called: LeukoScan (TN)

## Properties
* Type: Monoclonal antibody

## Efficacy
* Diagnostic

## Classification
* New drug approvals in Europe [br08329.html] > European public assessment reports (EPAR) authorised medicine

## Comment
* Diagnostic for detection of infectious lesions

## Cross-references
* CAS: 167747-19-5
* PubChem: 47207602
